N-acetylneuraminate degradation in Actinobacillus pleuropneumoniae serotype 5b (strain L20)

Class: Amino-sugar metabolism

Sub-pathway: D-fructose 6-phosphate from N-acetylneuraminate
Step 1 of 5: N-acetylneuraminate lyase, gene nanA (APL_1754), UniProt A3N352, EC 4.1.3.3
  aceneuramate = aldehydo-N-acetyl-D-mannosamine + pyruvate [RHEA:23296]
  Location: Cytoplasm
  Evidence for the pathway: by sequence model
Step 3 of 5: N-acetylmannosamine-6-phosphate 2-epimerase, gene nanE (APL_1752), UniProt A3N350, EC 5.1.3.9
  an N-acyl-D-mannosamine 6-phosphate => an N-acyl-D-glucosamine 6-phosphate [RHEA:23932]
  aldehydo-N-acetyl-D-mannosamine 6-phosphate => N-acetyl-D-glucosamine 6-phosphate [RHEA:25257]
  Function: Epimerase involved in the degradation of sialic acid. Converts N-acetylmannosamine-6-phosphate (ManNAc-6-P) to N-acetylglucosamine-6-phosphate (GlcNAc-6-P).
  Evidence for the pathway: by sequence model
Step 5 of 5: Glucosamine-6-phosphate deaminase, gene nagB (APL_1755), UniProt A3N353, EC 3.5.99.6
  alpha-D-glucosamine 6-phosphate + H2O = beta-D-fructose 6-phosphate + NH4(+) [RHEA:12172]
  Regulation: Allosterically activated by N-acetylglucosamine 6-phosphate (GlcNAc6P).
  Evidence for the pathway: by sequence model
